Possible Homo sapiens genes, matched automatically to the figure's text: AN, SP2, SP3

Caption: Stability analysis of triazine ester and sulfoximine and reaction pathway elucidation via 19F NMR spectroscopy. (A) Monitoring the reaction pathway of an sp2 acid via 19F NMR spectroscopy. (B) Monitoring the reaction pathway of an sp3 acid via 19F NMR spectroscopy. (C) Control high-resolution mass spectrometry study
Paper: Sulfoximine and
Triazine-Acid Adduct Behavior in Aqueous
HPMC: A Fast and Convenient N‑Functionalization
of Sulfoximines. Dhanush Pradeep Chethikkattil, et al. Org Process Res Dev. 2026 May 28;30(6). PMC13288916, F2
Pathway figure: Stability analysis of triazine ester and sulfoximine and reaction pathway elucidation via 19F NMR spectroscopy
